Loira2012_MetabolicNetwork_Y.lipolytica (BioModels MODEL1111190000): Exchange and demand reactions
Organism: Yarrowia lipolytica
16 reactions.

Boundary reactions, cytoplasm, enters the system: 2',3'-cyclic AMP.
Boundary reactions, endoplasmic reticulum, leaves the system: O-mannosylated protein; farnesylated protein with methylated C-terminal; geranylgeranylated protein with methylated C-terminal; glycan G13046; episteryl palmitoleate; lanosteryl palmitoleate.
Boundary reactions, cytoplasm, leaves the system: YHR005C, myristoylated at G2, palmitoylated at C3; palmitoylated YAL014C; palmitoylated YAL030W; palmitoylated YBR023C; palmitoylated YDR468C.
Boundary reactions, vacuolar membrane, leaves the system: palmitoylated YEL013W.
Boundary reactions, vacuole, leaves the system: PIB1:phosphatidylinositol 3-phosphate.
Boundary reactions, cell envelope, leaves the system: 1D-myo-inositol 4,5-bisphosphate:AVO1:AVO2:BIT61:LST8:SLM1:TOR2:TSC11; 1D-myo-inositol 4,5-bisphosphate:AVO1:AVO2:BIT61:LST8:SLM2:TOR2:TSC11.